# Itga5
Organism: Mus musculus
Protein name: Integrin alpha-5

Receptors in cell-cell communication lists:
- Adgre5 (Adhesion G protein-coupled receptor E5): listed by ConnectomeDB2025; inferred from the human pair; PMID 15576472